tRNA(Pyl) (cpd14860) in ModelSEED biochemistry

KEGG C16139

Consumed in:
- ATP + L-Lysine + tRNA(Pyl) <=> PPi + AMP + L-Lysyl-tRNA(Pyl) (rxn07461, EC 6.1.1.25)
- ATP + Pyrrolysine + tRNA(Pyl) <=> PPi + AMP + L-Pyrrolysyl-tRNA(Pyl) (rxn14187, EC 6.1.1.26)